MNXR148563: fatty acid,reduced-flaboprotein:oxygen oxidoreductase (RH-hydroxylating or -epoxidizing)

Reaction: [Reduced NADPH---hemoprotein reductase] (MNXM728239) + O2 (MNXM735438) + Fatty acid (MNXM739606) = alpha-Hydroxy fatty acid (MNXM728353) + [Oxidized NADPH---hemoprotein reductase] (MNXM729103) + H2O (WATER)
Not balanced or not checked.
Compounds:
- [Reduced NADPH---hemoprotein reductase] (MNXM728239; keggC:C03024)
- O2 (MNXM735438; chebi:15379), O2, charge 0, SMILES O=O
- Fatty acid (MNXM739606; keggC:C00162), CHO2*, charge 0, SMILES [*]C(=O)O
- alpha-Hydroxy fatty acid (MNXM728353; keggC:C05102), C3H5O3*, charge 0, SMILES [*]CC(O)C(=O)O
- [Oxidized NADPH---hemoprotein reductase] (MNXM729103; keggC:C03161)
- H2O (WATER; mnx:WATER), H2O, charge 0, SMILES [H]O[H]
EC numbers: 1.14.14.1 (unspecific monooxygenase)

The same reaction in each source database:
- KEGG R04121 (fatty acid,reduced-flaboprotein:oxygen oxidoreductase (RH-hydroxylating or -epoxidizing)): [Reduced NADPH---hemoprotein reductase] + Fatty acid + Oxygen <=> alpha-Hydroxy fatty acid + [Oxidized NADPH---hemoprotein reductase] + H2O
